MNXR105871: Y+LAT2 Utilized transport

Reaction: L-leucine (MNXM1106761) [side 1] + L-histidine (MNXM1107769) [side 2] + Na(+) (MNXM27) [side 1] = L-leucine (MNXM1106761) [side 2] + L-histidine (MNXM1107769) [side 1] + Na(+) (MNXM27) [side 2]
Mass and charge balanced. Transport between compartments.
Compounds:
- L-leucine (MNXM1106761; chebi:57427), C6H13NO2, charge 0, SMILES CC(C)C[C@H]([NH3+])C(=O)[O-]
- L-histidine (MNXM1107769; chebi:57595), C6H9N3O2, charge 0, SMILES [NH3+][C@@H](CC1=CNC=N1)C(=O)[O-]
- Na(+) (MNXM27; chebi:29101), Na, charge 1, SMILES [Na+]

The same reaction in each source database:
- BiGG r1960 (Y+LAT2 Utilized transport): L-Leucine [cytosol] + Sodium [cytosol] + L-Histidine [extracellular] = L-Histidine [cytosol] + L-Leucine [extracellular] + Sodium [extracellular]
- VMH r1960: Sodium [extracellular] + L-histidine [cytosol] + L-leucine [extracellular] => Sodium [cytosol] + L-histidine [extracellular] + L-leucine [cytosol]
